Organism: Pseudomonas paraeruginosa (strain DSM 24068 / PA7) (Pseudomonas aeruginosa (strain PA7))

Member: tRNA (guanine-N(7)-)-methyltransferase, gene trmB (PSPA7_0481), UniProt A6UYJ1, EC 2.1.1.33
  guanosine(46) in tRNA + S-adenosyl-L-methionine = N(7)-methylguanosine(46) in tRNA + S-adenosyl-L-homocysteine [RHEA:42708]
  Evidence for the pathway: by sequence model

Pathway: N(7)-methylguanine-tRNA biosynthesis (trna modification) in Pseudomonas paraeruginosa (strain DSM 24068 / PA7) (Pseudomonas aeruginosa (strain PA7)).
